dTDP-D-forosamine (cpd18017) in ModelSEED biochemistry

formula C18H30N3O12P2, charge -1; SMILES Cc1cn([C@H]2C[C@H](O)[C@@H](COP(=O)([O-])OP(=O)([O-])O[C@@H]3CC[C@H]([NH+](C)C)[C@@H](C)O3)O2)c(=O)[nH]c1=O; InChIKey XZDZLDKUTVVABQ-HIFUNWJGSA-M

Synonyms: 5'-O-{[({[(2R,5S,6R)-5-(dimethylazaniumyl)-6-methyloxan-2-yl]oxy}phosphinato)oxy]phosphinato}thymidine; dTDP-4-(dimethylamino)-2,3,4,6-tetradeoxy-alpha-D-erythro-hexopyranose; dTDP-[(2R,5S,6R)-5-(dimethylamino)tetrahydro-6-methyl-2H-pyran-2-yl] ester; dTDP-[(2R,5S,6R)-5-(dimethylamino)tetrahydro-6-methyl-2H-pyran-2-yl]ester; dTDP-alpha-D-forosamine

KEGG C18034; MetaCyc CPD-13384; ChEBI 90947

Formed in:
- 2 S-Adenosyl-L-methionine + dTDP-4-amino-2,3,4,6-tetradeoxy-D-glucose <=> 2 S-Adenosyl-homocysteine + 2 H+ + dTDP-D-forosamine (rxn15873, EC 2.1.1.-, 2.1.1.324)
- S-Adenosyl-L-methionine + TDP-N-monodesmethyl-D-forosamine <=> S-Adenosyl-homocysteine + H+ + dTDP-D-forosamine (rxn22873)
Consumed in:
- dTDP-D-forosamine + (2R,3aS,5aR,5bS,9S,13S,14R,16aS,16bR)-9-ethyl-13-hydroxy-14-methyl-2-{[(3R,4R,5S,6S)-3,4,5-trimethoxy-6-methyloxan-2-yl]oxy}-1H,2H,3H,3aH,5aH,5bH,6H,7H,9H,10H,11H,12H,13H,14H,15H,16aH,16bH-as-indaceno[3,2-d]oxacyclododecane-7,15-dione <=> H+ + dTDP + Spinosyn A (rxn47377)
- dTDP-D-forosamine + (2R,3aS,5aR,5bS,9S,13S,14R,16aS,16bR)-9-ethyl-13-hydroxy-2-{[(3R,4R,5S,6S)-5-hydroxy-3,4-dimethoxy-6-methyloxan-2-yl]oxy}-14-methyl-1H,2H,3H,3aH,5aH,5bH,6H,7H,9H,10H,11H,12H,13H,14H,15H,16aH,16bH-as-indaceno[3,2-d]oxacyclododecane-7,15-dione <=> H+ + dTDP + Spinosyn K (rxn58898)